Pathway figure: CXCL12 (SDF1A) – CXCR4/CXCR7 Pathway Inhibition: An Emerging Sensitizer for Anti-Cancer Therapies?
Paper: CXCL12 (SDF1α) – CXCR4/CXCR7 Pathway Inhibition: An Emerging Sensitizer for Anti-Cancer Therapies?. Dan G. Duda, et al. Clin Cancer Res. ;17(8):2074-2080. PMC3079023, F1

Caption: CXCL12 binds to CXCR4 and CXCR7, which are G protein-coupled receptors (GPCR) that can form homodimers or heterodimers. In the latter case, CXCR7 changes the conformation of the CXCR4/G-protein complexes and abrogates signaling. Activation of CXCR4 by CXCL12 leads to G-protein coupled signaling through PI3K/Akt, IP3, and MAPK pathways, which promote cell survival, proliferation and chemotaxis. In addition, the β-arrestin pathway can be activated through GRK to internalize CXCR4. When CXCR7 binds CXCL12, the classical GPCR mobilization of Ca2+ does not occur, and activation of the β-arrestin pathway may lead to scavenging of CXCL12. In certain cancer cells (e.g., glioma) CXCR7 can also signal through PLC/MAPK to increase cell survival.
